# TRDN mutation
KEGG variant 10345v1, Homo sapiens
Type: Loss of function
Gene: TRDN  triadin isoform 1

Variations
- mutations; OmimVar: 603283

Networks
- Calcium signaling (nt06528)

Diseases
- Catecholaminergic polymorphic ventricular tachycardia (H01019)

References
- Roux-Buisson N et al. Absence of triadin, a protein of the calcium release complex, is responsible for cardiac arrhythmia with sudden death in human. Hum Mol Genet 21:2759-67 (2012) doi:10.1093/hmg/dds104
